Reaction: 4-Phospho-D-erythronate (MNXM1091975) + NADH (MNXM10) = D-erythrose 4-phosphate (MNXM258) + NAD(+) (MNXM8) + H2O (WATER)
Not balanced or not checked.
Compounds:
- 4-Phospho-D-erythronate (MNXM1091975; biggM:4pen)
- NADH (MNXM10; chebi:57945), C21H27N7O14P2, charge -2, SMILES NC(=O)C1=CN([C@@H]2O[C@H](COP(=O)([O-])OP(=O)([O-])OC[C@H]3O[C@@H](N4C=NC5=C4N=CN=C5N)[C@H](O)[C@@H]3O)[C@@H](O)[C@H]2O)C=CC1
- D-erythrose 4-phosphate (MNXM258; chebi:16897), C4H7O7P, charge -2, SMILES O=C[C@H](O)[C@H](O)COP(=O)([O-])[O-]
- NAD(+) (MNXM8; chebi:57540), C21H26N7O14P2, charge -1, SMILES NC(=O)C1=CC=C[N+]([C@@H]2O[C@H](COP(=O)([O-])OP(=O)([O-])OC[C@H]3O[C@@H](N4C=NC5=C4N=CN=C5N)[C@H](O)[C@@H]3O)[C@@H](O)[C@H]2O)=C1
- H2O (WATER; mnx:WATER), H2O, charge 0, SMILES [H]O[H]

The same reaction in each source database:
- BiGG: 2 H+ + Nicotinamide adenine dinucleotide - reduced + 4-Phospho-D-erythronate = D-Erythrose 4-phosphate + H2O H2O + Nicotinamide adenine dinucleotide

Names: D-erythrose 4-phosphate oxidoreductase (NAD)

Source identifiers: BiGG E4POR1
MetaNetX MNXR156035
